Isocitrate dehydrogenase [NAD] subunit beta, mitochondrial (gene IDH3B, UniProt O77784, BMDBP00471)

Organism: Bos taurus
Type: enzyme
General function: Energy production and conversion
Specific function: Plays a structural role to facilitate the assembly and ensure the full activity of the enzyme catalyzing the decarboxylation of isocitrate (ICT) into alpha-ketoglutarate. The heterodimer composed of the alpha (IDH3A) and beta (IDH3B) subunits and the heterodimer composed of the alpha (IDH3A) and gamma (IDH3G) subunits, have considerable basal activity but the full activity of the heterotetramer (containing two subunits of IDH3A, one of IDH3B and one of IDH3G) requires the assembly and cooperative function of both heterodimers.

Associated metabolites
Isocitric acid; Oxoglutaric acid; Magnesium; NAD; Manganese; NADH